Olfr1135 (MGI:MGI:3030969)
GO-CAM causal activity model. Organism: Mus musculus.

Annotated activities:
- Or5w12 acts causally upstream of or within G protein-coupled receptor signaling pathway [sequence alignment: PMID 14611657]
- Or5w12 acts causally upstream of or within sensory perception of smell [sequence alignment: PMID 14611657]
- Or5w12 has olfactory receptor activity [sequence alignment: PMID 14611657]
Other statements:
- Or5w12 (located in membrane) [sequence alignment: PMID 14611657]